Menaquinone biosynthesis in Photorhabdus laumondii subsp. laumondii (strain DSM 15139 / CIP 105565 / TT01) (Photorhabdus luminescens subsp. laumondii)

Class: Quinol/quinone metabolism

Member: o-succinylbenzoate synthase, gene menC (plu3070), UniProt Q7N2K6, EC 4.2.1.113
  (1R,6R)-6-hydroxy-2-succinyl-cyclohexa-2,4-diene-1-carboxylate = 2-succinylbenzoate + H2O [RHEA:10196]
  Cofactors: a divalent metal cation
  Function: Converts 2-succinyl-6-hydroxy-2,4-cyclohexadiene-1-carboxylate (SHCHC) to 2-succinylbenzoate (OSB).
  Evidence for the pathway: by sequence model
Member: 2-succinyl-5-enolpyruvyl-6-hydroxy-3-cyclohexene-1-carboxylate synthase, gene menD (plu3073), UniProt Q7N2K3, EC 2.2.1.9
  isochorismate + 2-oxoglutarate + H(+) = 5-enolpyruvoyl-6-hydroxy-2-succinyl-cyclohex-3-ene-1-carboxylate + CO2 [RHEA:25593]
  Cofactors: Mg(2+), Mn(2+), thiamine diphosphate
  Function: Catalyzes the thiamine diphosphate-dependent decarboxylation of 2-oxoglutarate and the subsequent addition of the resulting succinic semialdehyde-thiamine pyrophosphate anion to isochorismate to yield 2-succinyl-5-enolpyruvyl-6-hydroxy-3-cyclohexene-1-carboxylate (SEPHCHC).
  Evidence for the pathway: by sequence model
Member: 2-succinyl-6-hydroxy-2,4-cyclohexadiene-1-carboxylate synthase, gene menH (plu3072), UniProt Q7N2K4, EC 4.2.99.20
  5-enolpyruvoyl-6-hydroxy-2-succinyl-cyclohex-3-ene-1-carboxylate = (1R,6R)-6-hydroxy-2-succinyl-cyclohexa-2,4-diene-1-carboxylate + pyruvate [RHEA:25597]
  Function: Catalyzes a proton abstraction reaction that results in 2,5-elimination of pyruvate from 2-succinyl-5-enolpyruvyl-6-hydroxy-3-cyclohexene-1-carboxylate (SEPHCHC) and the formation of 2-succinyl-6-hydroxy-2,4-cyclohexadiene-1-carboxylate (SHCHC).
  Evidence for the pathway: by sequence model

Sub-pathway: menaquinol from 1,4-dihydroxy-2-naphthoate
Step 2 of 2: Ubiquinone/menaquinone biosynthesis C-methyltransferase UbiE, gene ubiE (plu4413), UniProt Q7MZ81, EC 2.1.1.163, 2.1.1.201
  a 2-demethylmenaquinol + S-adenosyl-L-methionine = a menaquinol + S-adenosyl-L-homocysteine + H(+) [RHEA:42640]
  a 2-methoxy-6-(all-trans-polyprenyl)benzene-1,4-diol + S-adenosyl-L-methionine = a 5-methoxy-2-methyl-3-(all-trans-polyprenyl)benzene-1,4-diol + S-adenosyl-L-homocysteine + H(+) [RHEA:28286]
  Evidence for the pathway: by sequence model
